Organism: Methylococcus capsulatus (strain ATCC 33009 / NCIMB 11132 / Bath)

Sub-pathway: S-adenosyl-L-methionine from L-methionine
Step 1 of 1: S-adenosylmethionine synthase, gene metK (MCA0139), UniProt Q60CG7, EC 2.5.1.6
  L-methionine + ATP + H2O = S-adenosyl-L-methionine + phosphate + diphosphate [RHEA:21080]
  Cofactors: Mg(2+), K(+)
  Location: Cytoplasm
  Function: Catalyzes the formation of S-adenosylmethionine (AdoMet) from methionine and ATP. The overall synthetic reaction is composed of two sequential steps, AdoMet formation and the subsequent tripolyphosphate hydrolysis which occurs prior to release of AdoMet from the enzyme.
  Evidence for the pathway: by sequence model

Pathway: S-adenosyl-L-methionine biosynthesis (amino-acid biosynthesis) in Methylococcus capsulatus (strain ATCC 33009 / NCIMB 11132 / Bath).
